formate dehydrogenase (EC 1.17.1.9): catalytic mechanism

Formate Dehydrogenase H (FDH-H) from Escherichi coli is a 79kDa polypeptide component of the anaerobic formate hydrogen lyase complex. The enzyme catalyses the oxidation of formate (produced from pyruvate during anaerobic growth) to carbon dioxide, in the absence of exogenous electron acceptors, with the concomitant release of two electrons and two protons.
Reference protein: Formate dehydrogenase H, fdhF (P07658) of Escherichia coli (strain K12)
Reaction: acceptor (CHEBI:15339) + hydron (CHEBI:15378) + formate (CHEBI:15740) => hydrogen donor (CHEBI:17499) + carbon dioxide (CHEBI:16526)

Catalytic residues:
- Arg333 (Arg333 in PDB 1aa6 chain A): electrostatic stabiliser, hydrogen bond donor
- His141 (His141 in PDB 1aa6 chain A, CATH 3.40.228.10): electrostatic stabiliser, proton acceptor
- Lys44 (Lys44 in PDB 1aa6 chain A, CATH 2.20.25.90): electrostatic stabiliser
- Sec140 (Sec140 in PDB 1aa6 chain A, CATH 3.40.228.10): electrophile, metal ligand, nucleofuge, nucleophile, proton acceptor, proton donor

Mechanism proposal 1 (rating 2 of 3): Initially, formate binds to Mo 800 via one of its oxygens and displaces SeCys140. Formate is then oxidised to carbon dioxide. Two electrons are transferred to Mo800 reducing it from Mo(VI) to Mo(IV). The transfer of electrons from formate to Mo 800 may occur by direct two-electron transfer or by direct hydride transfer. The alpha proton of formate is transferred to SeCys140 and then to His141. A selenium-carboxylated intermediate may be formed before CO2 is released. Electrons from Mo(IV) are shuttled to the Fe4S4 cluster one at a time so an intermediate with Mo(V) and reduced Fe4S4 is produced. This is supported by evidence from electron paramagnetic resonance (EPR) experiments. Electron shuttling occurs by a ping pong mechanism through the partly delocalised ring of molybdopterin guanine dinucleotide (MGD) 802 and hydrogen bonds linking MGD, HOH 30, Lys44 and the Fe4S4 cluster. The Fe4S4 cluster is then oxidised by another electron acceptor. It is not known what functions as the final electron acceptor in vivo. Benzyl viologen (BV) has been used as the final electron acceptor in experiments. After Mo(V) is oxidised to Mo(IV) the proton on His141 can be released to the solvent.
Step 1. Catalysis begins with the formate displacing the Mo-bound Sec140 group in the oxidised form of the enzyme.
Step 2. The formate proton is abstracted by Sec140. The CO2 molecule is released and two electrons are transferred to Mo, forming Mo(IV).
Step 3. An electron is shuttled from Mo(IV) to an electron acceptor (R) through an MGD ligand, a water molecule, then the Fe4S4 cluster. This results in a Mo(V) intermediate. The formate proton is transferred from Sec140 to His141. This leads to hydrogen bond formation between His141 and Sec140.
Step 4. Once the Fe4S4 cluster is reoxidized, a second electron is transferred from Mo(V) to the Fe4S4 cluster. The oxidation of Mo(V) to Mo(VI) causes the hydrogen bond between Sec140 and His141 to break, releasing the proton of His141 to solvent. Sec140 re-cordinates to the Mo(VI) centre. After the Fe4S4 cluster is reoxidised for a second time, the enzyme is restored to its initial state.
Chemical components: overall product formed, electron transfer, redox reaction, electron relay, coordination to a metal ion, overall reactant used, native state of enzyme regenerated
References: (PMID:16830149); (PMID:9036855); (PMID:18671310)

Mechanism proposal 2 (rating 2 of 3): The hydrogen of the SH ligand on the Mo(VI) centre is abstracted by the Sec140 residue. There is direct hydride transfer from formate to Mo(VI), releasing CO2 and forming a Mo-H intermediate. The proton is then removed by the sulphur anion, reducing Mo(VI) to Mo(IV). The native state of the enzyme is restored when two electrons are transferred to an electron acceptor through the MGD ligands and Fe4S4 cluster, and Sec140 is deprotonated.
Step 1. The selenide ion of Sec140 abstracts a proton from the Mo-bound sulphur. Arg333 stabilises unprotonated Sec140 and forms a hydrogen bond with the oxygen of coordinated formate.
Step 2. B-elimination of a hydride from formate to the Mo(VI) centre occurs and CO2 is released.
Step 3. Proton transfer to the Mo-bound sulphur ion occurs, reducing the Mo centre to Mo(IV).
Step 4. The active site is restored when two electrons are transferred from Mo(IV) to the electron acceptor (R) and Sec140 is deprotonated.
Chemical components: overall reactant used, overall product formed, native state of enzyme regenerated, hydride transfer, electron transfer, redox reaction, electron relay, bimolecular elimination, proton transfer
References: (PMID:25514355)

Mechanism proposal 3 (rating 1 of 3): A computational study of the mechanism of formate dehydrogenase proposed that the inactive state of the enzyme contains a partial bond between the Mo-bound sulphur ligand and Sec140. An activation step occurs before catalysis involving a 'sulphur shift'. Firstly, formate binds to the sulphur ligand and is stabilised by the positive charge of Arg333. The 'sulphur shift' then occurs as formate coordinates to the Mo centre and displaces Sec140 which binds to sulphur with a single bond. The sulphur-selenium bond breaks and the resulting selenide ion abstracts the proton from formate. His141 stabilises the free selenide with hydrogen bonds and lowers the activation energy for proton abstraction. CO2 then forms an additional bond to the sulphur. Product release occurs when the Mo-oxygen bond breaks, inducing the cleavage of the sulphur-carbon bond. Two electrons are transferred from the reduced Mo(IV) centre to an unknown electron acceptor, via Lys44 and the Fe4S4 cluster. The active site is regenerated when Sec140 is deprotonated and recoordinates to Mo(VI). However, this proposal does not include a Mo(V) intermediate during formate oxidation which has been identified by EPR studies.
Step 1. In the inactive form of the enzyme there is a partial bond between the Mo sulphur ligand and the Sec140 residue. Catalysis beings when the oxygen atom of formate binds to the sulphur. The formate is stabilised by Arg333.
Step 2. A sulphur shift occurs, in which the sulphur replaces the position of the Sec140 ligand, causing it to dissociate and form a covalently bound Sec140 intermediate to sulhpur. Formate binds to Mo(VI) via a single bond.
Step 3. The sulphur-selenium single bond breaks.
Step 4. His141 stabilises the free selenide. The selenide ion abstracts the formate proton and the remaining CO2 molecule forms and additional bond to the sulphur ligand.
Step 5. Product release occurs prior to the reoxidation of Mo(IV). The Mo-oxygen bond breaks, which induces the break of the sulphur-carbon bond.
Step 6. Two electrons are transferred from Mo(IV) to an electron acceptor (R) via Lys44 and the Fe4S4 cluster. The proton on Sec140 is likely to be removed by solvent. After deprotonation, the Sec140 residue rebinds to the Mo(VI) centre and the active site is regenerated.
Chemical components: overall product formed, proton transfer, redox reaction, coordination to a metal ion, decoordination from a metal ion, native state of enzyme regenerated
References: (PMID:25514355); (PMID:9036855)
